PDLIM7 (Homo sapiens): relations recorded in Comparative Toxicogenomics Database
Pathway Commons computed the links between genes from records about chemicals. Many just mean that two genes share a chemical or a treatment in the cited papers.

PDLIM7 has its expression controlled by NOG [PMID 27188386]; TGFB1 [PMID 30165855].
PDLIM7 is affected by 17beta-estradiol [PMID 30165855]; 2,3,7,8-tetrachlorodibenzodioxine [PMID 21570461, 22574217, 24680724]; 4,4'-sulfonyldiphenol [PMID 34186270]; Arsenic Trioxide [PMID 15761015]; Bisphenol B [PMID 34186270]; FR900359 [PMID 37730182]; N(alpha)-methyl-L-tryptophan [PMID 31054353]; O-methyleugenol [PMID 32234424]; Selenium [PMID 19244175]; Vitamin E [PMID 19244175]; acetylsalicylic acid [PMID 15928584]; acrylamide [PMID 32763439]; aflatoxin B1 [PMID 19770486, 21641981, 22100608]; aldehyde [PMID 25014914]; all-trans-retinoic acid [PMID 23724009]; amphotericin B [PMID 28534445]; aristolochic acid A [PMID 33212167]; atrazine [PMID 22378314]; benzo[a]pyrene [PMID 21569818, 21632981, 21871943, 22228805, 32234424]; bis(2-chloroethyl) sulfide [PMID 25102026]; bisphenol A [PMID 21786754, 25181051, 30903817, 34186270, 37567409]; bisphenol F [PMID 34186270]; butanal [PMID 26079696]; cadmium dichloride [PMID 26472689]; caffeine [PMID 35688186].
PDLIM7 is affected by cisplatin [PMID 27594783]; copper(II) sulfate [PMID 19549813]; cyclosporin A [PMID 25562108]; dexamethasone [PMID 25047013]; diazinon [PMID 22964155]; dorsomorphin [PMID 27188386]; entinostat [PMID 26272509, 27188386]; glycidyl methacrylate [PMID 36641056]; ivermectin [PMID 32959892]; lead(0) [PMID 19921347, 28903495]; leflunomide [PMID 28988120]; methyl methanesulfonate [PMID 23649840]; ozone [PMID 35430440]; pentanal [PMID 26079696]; perfluorooctanoic acid [PMID 26879310]; progesterone [PMID 18070364]; propanal [PMID 26079696]; quercetin [PMID 21632981]; sulindac [PMID 11906190]; sunitinib [PMID 31533062]; tert-butyl hydroperoxide [PMID 15336504]; trichostatin A [PMID 15901671, 24935251]; troglitazone [PMID 19140230]; valproic acid [PMID 15901671, 24383497, 24935251, 26272509, 27188386, 29154799]; zinc sulfate [PMID 16330358].
PDLIM7 is affected by zoledronic acid [PMID 20977926].